Regulated entity: SMAD2/SMURF2
Type: complex
Organism: Homo sapiens
Identifier: SIGNOR-C11
Members: SMAD2, SMURF2

Curated causal relations that act on it:
SMAD2 (SMAD family member 2) is a component of SMAD2/SMURF2 (complex).
  Evidence (PMID 11389444; Homo sapiens): We show that in the presence of tgf-beta, smad2 interacts through its proline-rich ppxy motif with the tryptophan-rich ww domains of smurf2, a recently identified e3 ubiquitin ligases.

SMURF2 (E3 ubiquitin-protein ligase SMURF2) is a component of SMAD2/SMURF2 (complex).
  Evidence (PMID 11389444; Homo sapiens): We show that in the presence of tgf-beta, smad2 interacts through its proline-rich ppxy motif with the tryptophan-rich ww domains of smurf2, a recently identified e3 ubiquitin ligases.